Pathway figure: The SLAM-Associated Protein (SAP)/Fyn/PKCθ Pathway is Required for Thymocyte-mediated CD4 T Cell Development
Paper: The SLAM-Associated Protein (SAP)/Fyn/PKCθ Pathway is Required for Thymocyte-mediated CD4 T Cell Development. Wei Li, et al. Immunity. ;27(5):763-774. PMC2757291, Figure 6
Text mining of the figure suggests these Homo sapiens genes: APC, TEC, FYN

Caption: E-CD4 T cells are positively selected through heterotypic interactions between DP thymocytes and MHC class II-expressing cTEC (pathway 1). Thymocyte-mediated T cell selection pathway select T-CD4 T cells and NKT cells through homotypic interactions between TCR on developing DP thymocytes with MHC class II or CD1d on DP thymocytes, respectively (pathway 2). Our studies indicate that the SAP/Fyn/PKCθ signaling cascade is a common pathway required for the generation of both T-CD4 T cells and immature NKT cells, while T-bet and IL-15R are selectively involved in the maturation of NKT cells. Whether E-CD4 T cells and T-CD4 T cells share similar molecular requirements for their maturation is currently unknown.
